MYO5C: innate immunity interactions
Curated in InnateDB. Organism: Homo sapiens.

Ipo13 interacts with MYO5C (physical association). two hybrid, PMID 27993670